Pathway figure: Step-wise schematic depiction of the ion-translocation pathway of an H+-PPase monomer showing the synthesis of PPi
Paper: Structural basis for the reversibility of proton pyrophosphatase. Kamesh C. Regmi, et al. Plant Signal Behav. 2016;11(10):e1231294. PMC5257167, Figure 2
Automatic matches of the figure's words to Homo sapiens gene names (unchecked): PTPN5, LHB, CGA

Caption: Step-wise schematic depiction of the ion-translocation pathway of an H+-PPase monomer showing the synthesis of PPi. In Step 1, binding of the 2 Pi molecules causes conformational change that opens the gate and the exit channel (not shown), and a proton from the high concentration side binds to the glutamate (E301) residue, stabilizing at the transient state, the hydroxyl anion released upon PPi synthesis (Step 2). The gate and the exit channel close, and the proton moves via the proton wire constituted by the serially arranged K742 ◊ D294 ◊ R242 residues (Step 3). Finally, the synthesized PPi and the water molecule get released (Step 4), and the protein reverts to its resting state. It is noteworthy that the K742, D294, R242, and E301 residues are 100% conserved in the plant kingdom. D = Aspartic acid, R = Arginine, E = Glutamic acid, K = Lysine.
